Organism: Homo sapiens
Source: OmniPath curated transcription factor targets

Targets, with the resources that list them (1):
- MEF2C (myocyte enhancer factor 2C): CollecTRI, ExTRI, GEREDB, NTNU.Curated, SIGNOR; PMID 19914232

Transcription factor: FOXJ3 (forkhead box J3)
